Organism: Homo sapiens

Ligands in cell-cell communication lists:
1. AVP (Vasopressin-neurophysin 2-copeptin): listed by Baccin 2019 (via LIANA), CellChatDB (via LIANA), CellChatDB v2, CellPhoneDB (via LIANA), CellPhoneDB v5, CellTalkDB, Cellinker (via LIANA), ConnectomeDB2025, Guide to Pharmacology (via LIANA), HPMR (via LIANA), ICELLNET v2, LIANA consensus, LRdb, NicheNet v1, NicheNet v2, OmniPath ligrecextra, Pavlicev 2017, Qiao 2014, Ramilowski 2015, connectomeDB2020, iTALK; AVP signalling; secreted signaling; KEGG: hsa04080; Signaling by Vasopressin; ligand-receptor; GPCR; secreted ligand; literature supported; stimulation; PMID 10858434, 7929452, 9884074, 10780976, 9322919, 12446593, 9459574, 15084136, 9264324, 9864265, 10519430, 16158071
2. OXT (Oxytocin-neurophysin 1 proprotein): listed by Baccin 2019 (via LIANA), CellPhoneDB v5, CellTalkDB, ConnectomeDB2025, Guide to Pharmacology (via LIANA), ICELLNET v2, LIANA consensus, LRdb, NicheNet v1, NicheNet v2, OmniPath ligrecextra, Pavlicev 2017, Ramilowski 2015, connectomeDB2020, iTALK; Signaling by Oxytocin; ligand-receptor; GPCR; secreted ligand; inferred from the human pair; literature supported; stimulation; PMID 30737392, 16158071, 9884074, 9322919, 9459574, 9264324, 17283236
3. (-)-Morphine: listed by MetaLinksDB; metabolite binding; score 382
4. 2-Arachidonyl Glycerol ether: listed by MetaLinksDB; metabolite binding; score 205
5. AGT (Angiotensinogen): listed by NicheNet v1; predicted
6. ANXA1 (Annexin A1): listed by NicheNet v1; predicted
7. APP (Amyloid-beta precursor protein): listed by NicheNet v1; predicted
8. Acetaldehyde: listed by MetaLinksDB; metabolite binding; score 322
9. Adenosine: listed by MetaLinksDB; metabolite binding; score 308
10. Alfentanil: listed by MetaLinksDB; metabolite binding; score 273
11. Amitriptyline: listed by MetaLinksDB; metabolite binding; score 286
12. Amoxapine: listed by MetaLinksDB; metabolite binding; score 214
13. Amphetamine: listed by MetaLinksDB; metabolite binding; score 329
14. Anandamide: listed by MetaLinksDB; metabolite binding; score 211
15. CCK (Cholecystokinin): listed by NicheNet v1; predicted
16. Carvedilol: listed by MetaLinksDB; metabolite binding; score 274
17. Chlorpromazine: listed by MetaLinksDB; metabolite binding; score 332
18. Ciprofloxacin: listed by MetaLinksDB; metabolite binding; score 282
19. Clenbuterol: listed by MetaLinksDB; metabolite binding; score 276
20. Cyclohexylamine: listed by MetaLinksDB; metabolite binding; score 307
21. D-Mannose: listed by MetaLinksDB; metabolite binding; score 322
22. Desipramine: listed by MetaLinksDB; metabolite binding; score 280
23. Dopamine: listed by MetaLinksDB; metabolite binding; score 274
24. EDN1 (Endothelin-1): listed by NicheNet v1; predicted
25. EDN2 (Endothelin-2): listed by NicheNet v1; predicted
26. EDN3 (Endothelin-3): listed by NicheNet v1; predicted
27. F2 (Prothrombin): listed by NicheNet v1; predicted
28. GAST (Gastrin): listed by NicheNet v1; predicted
29. GCG (Pro-glucagon): listed by NicheNet v1; predicted
30. GHRL (Appetite-regulating hormone): listed by NicheNet v1; predicted
31. GNRH1 (Progonadoliberin-1): listed by NicheNet v1; predicted
32. GRP (Gastrin-releasing peptide): listed by NicheNet v1; predicted
33. Glycine: listed by MetaLinksDB; metabolite binding; score 283
34. HCRT (Hypocretin neuropeptide precursor): listed by NicheNet v1; predicted
35. Histamine: listed by MetaLinksDB; metabolite binding; score 374; metabolite activation
36. KISS1 (Metastasis-suppressor KiSS-1): listed by NicheNet v1; predicted
37. KNG1 (Kininogen-1): listed by NicheNet v1; predicted
38. NMB (Neuromedin-B): listed by NicheNet v1; predicted
39. NMS (Neuromedin-S): listed by NicheNet v1; predicted
40. NMU (Neuromedin-U): listed by NicheNet v1; predicted
41. NPFF (Pro-FMRFamide-related neuropeptide FF): listed by NicheNet v1; predicted
42. NPS (Neuropeptide S): listed by NicheNet v1; predicted
43. NTS (Neurotensin/neuromedin N): listed by NicheNet v1; predicted
44. Norepinephrine: listed by MetaLinksDB; metabolite binding; score 249
45. Nortriptyline: listed by MetaLinksDB; metabolite binding; score 286
46. Oxymetazoline: listed by MetaLinksDB; metabolite binding; score 270
47. PA(16:0/16:0): listed by MetaLinksDB; metabolite binding; score 322
48. PE(16:0/16:0): listed by MetaLinksDB; metabolite binding; score 322
49. PMCH (Pro-MCH): listed by NicheNet v1; predicted
50. PROK1 (Prokineticin-1): listed by NicheNet v1; predicted
51. PROK2 (Prokineticin-2): listed by NicheNet v1; predicted
52. Palmitic acid: listed by MetaLinksDB; metabolite binding; score 467; metabolite activation
53. Polyoxyethylene 40 monostearate: listed by MetaLinksDB; metabolite binding; score 287
54. Prazosin: listed by MetaLinksDB; metabolite binding; score 419
55. Prostaglandin E1: listed by MetaLinksDB; metabolite binding; score 271
56. Prostaglandin E2: listed by MetaLinksDB; metabolite binding; score 309
57. QRFP (Orexigenic neuropeptide QRFP): listed by NicheNet v1; predicted
58. Retinal: listed by MetaLinksDB; metabolite binding; score 322
59. SAA1 (Serum amyloid A-1 protein): listed by NicheNet v1; predicted
60. Serotonin: listed by MetaLinksDB; metabolite binding; score 310
61. TAC1 (Protachykinin-1): listed by NicheNet v1; predicted
62. TAC3 (Tachykinin-3): listed by NicheNet v1; predicted
63. TRH (Pro-thyrotropin-releasing hormone): listed by NicheNet v1; predicted
64. Tamsulosin: listed by MetaLinksDB; metabolite binding; score 325
65. Thioproperazine: listed by MetaLinksDB; metabolite binding; score 275
66. Thymidine: listed by MetaLinksDB; metabolite binding; score 205
67. Trazodone: listed by MetaLinksDB; metabolite binding; score 209
68. Trehalose: listed by MetaLinksDB; metabolite binding; score 322
69. UTS2 (Urotensin-2): listed by NicheNet v1; predicted
70. UTS2B (Urotensin-2B): listed by NicheNet v1; predicted
71. Valsartan: listed by MetaLinksDB; metabolite binding; score 417; metabolite activation
72. XCL1 (Lymphotactin): listed by NicheNet v1; predicted
73. XCL2 (Cytokine SCM-1 beta): listed by NicheNet v1; predicted
74. beta-Ionone: listed by MetaLinksDB; metabolite binding; score 322

Receptor: AVPR1B
Protein name: Vasopressin V1b receptor